Reaction: GDP-4-dehydro-alpha-D-rhamnose (MNXM1104155) = GDP-4-dehydro-3,6-dideoxy-alpha-D-mannose (MNXM11650) + H2O (WATER)
Not balanced or not checked.
Compounds:
- GDP-4-dehydro-alpha-D-rhamnose (MNXM1104155; chebi:57964), C16H21N5O15P2, charge -2, SMILES C[C@H]1O[C@H](OP(=O)([O-])OP(=O)([O-])OC[C@H]2O[C@@H](N3C=NC4=C3N=C(N)NC4=O)[C@H](O)[C@@H]2O)[C@@H](O)[C@@H](O)C1=O
- GDP-4-dehydro-3,6-dideoxy-alpha-D-mannose (MNXM11650; chebi:73931), C16H21N5O14P2, charge -2, SMILES C[C@H]1O[C@H](OP(=O)([O-])OP(=O)([O-])OC[C@H]2O[C@@H](N3C=NC4=C3N=C(N)NC4=O)[C@H](O)[C@@H]2O)[C@@H](O)CC1=O
- H2O (WATER; mnx:WATER), H2O, charge 0, SMILES [H]O[H]

The same reaction in each source database:
- ModelSEED: 2 H+ + GDP-4-dehydro-D-rhamnose = H2O + GDP-4-dehydro-3,6-dideoxymannose

Names: RXN-8954.c

Source identifiers: ModelSEED rxn25264
MetaNetX MNXR177360
